Caption: Hypothetical biosynthetic pathway for brGDGTs via Mss and Ger enzymes based on the knowledge compiled by Sahonero-Canavesi et al. (32). This proposed pathway suggests that diacylglycerol (DAG), specifically iso-C15-DAG, is a biosynthetic precursor by either the membrane-spanning lipid synthase (Mss; left) or glycerol ester reductase (Ger; right), the order of which (if there is any) remains unknown. The Mss condenses iso-C15:0-DAG monomers into branched glycerol diacyl tetraester compounds, which subsequently can be reduced by Ger at the sn-1 and sn-2 positions, converting the tetraester (intermediate) into a fully reduced brGDGT-Ia (bottom). Ger can utilize iso-C15:0-DAG to produce monoethers, followed by diethers intermediates, which are then further processed by Mss to produce brGDGTs. R = H
Paper: Identification of iso-diabolic acid-based tetraester and mixed ether/ester membrane-spanning lipids in members of the Bacillota provides insight into the biosynthesis of bacterial branched glycerol dialkyl glycerol tetraethers. Diana X. Sahonero-Canavesi, et al. Appl Environ Microbiol. 2026 Jun;92(6). PMC13274423, F1
Pathway figure: Hypothetical biosynthetic pathway for brGDGTs via Mss and Ger enzymes based on the knowledge compiled by Sahonero-Canavesi et al
